A drug group

[Class]
* Transporter substrate

This drug group is ABCG2 substrate.
KEGG drug group DG01913

[Members]
* D00448  Sulfasalazine (USP/INN); Salazosulfapyridine (JP19)  <JP/US>
* D10588  Empagliflozin and linagliptin  <JP/US>
* D10459  Empagliflozin (JAN/USAN/INN)  <JP/US>
* D07086  Rivaroxaban (JAN/USAN/INN)  <JP/US>
* D03213  Apixaban (JAN/USAN/INN)  <JP/US>
* D10593  Roxadustat (JAN/USAN/INN)  <JP>
* Berotralstat
* D11673  Berotralstat (USAN/INN)
* D11674  Berotralstat hydrochloride (JAN/USAN)  <JP/US>
* D09572  Riociguat (JAN/USAN/INN)  <JP/US>
* Olmesartan
* D05246  Olmesartan (USAN/INN)
* D01204  Olmesartan medoxomil (JP19/USP)  <JP/US>
* D00434  Simvastatin (JP19/USP/INN)  <JP/US>
* Atorvastatin
* D07474  Atorvastatin (INN)
* D00887  Atorvastatin calcium anhydorous
* D02258  Atorvastatin calcium (USP); Atorvastatin calcium hydrate (JP19)  <JP/US>
* D11095  Atorvastatin calcium propylene glycol solvate  <US>
* Rosuvastatin
* D08492  Rosuvastatin (INN)
* D01915  Rosuvastatin calcium (JP19/USP)  <JP/US>
* D10428  Tenofovir alafenamide (USAN/INN)
* D10605  Tenofovir alafenamide fumarate (JAN/USAN)  <JP/US>
* D10366  Sofosbuvir (JAN/USAN/INN)  <US>
* D10578  Ledipasvir and sofosbuvir  <JP/US>
* D10582  Dasabuvir, ombitasvir, paritaprevir and ritonavir
* D10745  Ombitasvir, paritaprevir and ritonavir
* D10827  Sofosbuvir and velpatasvir  <JP/US>
* D11014  Glecaprevir and pibrentasvir  <JP/US>
* D10882  Daclatasvir, asunaprevir and beclabuvir
* Topotecan
* D08618  Topotecan (BAN)
* D02168  Topotecan hydrochloride (USAN); Nogitecan hydrochloride (JAN)  <JP/US>
* Mitoxantrone
* D08224  Mitoxantrone (INN)
* D02166  Mitoxantrone hydrochloride (JAN/USP)  <JP/US>
* Lapatinib
* D08108  Lapatinib (INN)
* D04024  Lapatinib ditosylate (USAN); Lapatinib tosilate hydrate (JAN)  <JP/US>
* Regorafenib
* D10138  Regorafenib (USAN/INN)
* D10137  Regorafenib hydrate (JAN)  <JP/US>
* D10308  Baricitinib (JAN/USAN/INN)  <JP/US>
* Temsavir
* D10734  Temsavir (USAN/INN)
* D10707  Fostemsavir (USAN)
* D10708  Fostemsavir tromethamine (USAN)  <US>
* D11520  Ezetimibe and rosuvastatin  <JP>
